MNXR163996: reaction in the MetaNetX namespace

Reaction: an oxidized [NapC protein] (MNXM1089795) [side 1] + e(-) (MNXM861) [side 2] = a reduced [NapC protein] (MNXM1089820) [side 1]
Not balanced or not checked. Transport between compartments.
Compounds:
- an oxidized [NapC protein] (MNXM1089795; metacycM:Oxidized-NapC-proteins), C34H32FeN4O4S2*2, charge -1, SMILES [*]SC(C)C1=C(C)C2=CC3=C(C(C)S[*])C(C)=C4C=C5C(C)=C(CCC(=O)[O-])C6=[N+]5[Fe-]5(N7C(=CC1=[N+]25)C(C)=C(CCC(=O)[O-])C7=C6)N43
- e(-) (MNXM861; chebi:10545)
- a reduced [NapC protein] (MNXM1089820; metacycM:Reduced-NapC-proteins), C34H32FeN4O4S2*2, charge -2, SMILES [*]SC(C)C1=C(C)C2=CC3=C(C(C)S[*])C(C)=C4C=C5C(C)=C(CCC(=O)[O-])C6=[N+]5[Fe-2]5(N7C(=CC1=[N+]25)C(C)=C(CCC(=O)[O-])C7=C6)N43

The same reaction in each source database:
- MetaCyc RXN-18581: an oxidized [NapC protein] [outside] + E- [inside] => a reduced [NapC protein] [outside]
